7-methyloctanoyl-CoA (cpd48050) in ModelSEED biochemistry

formula C30H48N7O17P3S, charge -4, mass 903.727; SMILES CC(C)CCCCCC(=O)SCCNC(=O)CCNC(=O)[C@H](O)C(C)(C)COP(=O)([O-])OP(=O)([O-])OC[C@H]1O[C@@H](n2cnc3c(N)ncnc32)[C@H](O)[C@@H]1OP(=O)([O-])[O-]; InChIKey VLQMJDKLPNKZNA-FUEUKBNZSA-J

MetaCyc CPD-23342

Formed in:
- ATP + CoA + 7-methyloctanoate <=> ADP + Phosphate + 7-methyloctanoyl-CoA (rxn60360)
Consumed in:
- Vanillylamine + 7-methyloctanoyl-CoA <=> CoA + H+ + Nordihydrocapsaicin (rxn60293)